Subunit: SOX2
Organism: Homo sapiens

Complexes listed under this subunit:
1. SOX2/POU5F1: SOX2, POU5F1 [CORUM, Compleat, SIGNOR, SPIKE; PMID 12923055]
2. PAX6-SOX2 DNA-protein complex: PAX6, SOX2 [CORUM, Compleat; PMID 12923055]